Sigmar1, sigma non-opioid intracellular receptor 1 (Rattus norvegicus)

Lipid-related gene in the LIPID MAPS Proteome Database (LMP012579). Gene ID 29336. UniProt Q9R0C9.

Synonyms: Oprs1;
Alternate names: sigma non-opioid intracellular receptor 1; sigma1R; sigma1-receptor; opioid receptor, sigma 1; sigma 1-type opioid receptor;
Map Location: 5q22
Summary: mediates nerve growth factor induced neurite sprouting; may play a role in neuronal response to antidepressants [RGD, Feb 2006]
Function: Functions in lipid transport from the endoplasmic reticulum and is involved in a wide array of cellular functions probably through regulation of the biogenesis of lipid microdomains at the plasma membrane. Involved in the regulation of different receptors it plays a role in BDNF signaling and EGF signaling. Also regulates ion channels like the potassium channel and could modulate neurotransmitter release. Plays a role in calcium signaling through modulation together with ANK2 of the ITP3R-dependent calcium efflux at the endoplasmic reticulum. Plays a role in several other cell functions including proliferation, survival and death. Originally identified for its ability to bind various psychoactive drugs it is involved in learning processes, memory and mood alteration. {ECO:0000269 PubMed:11861817, ECO:0000269 PubMed:11988171, ECO:0000269 PubMed:15170821, ECO:0000269 PubMed:15466698, ECO:0000269 PubMed:16522641, ECO:0000269 PubMed:9489711}.
Similarity: Belongs to the ERG2 family
Subcellular Location: Nucleus inner membrane. Nucleus outer membrane. Endoplasmic reticulum membrane. Lipid droplet. Cell junction. Cell membrane. Cell projection, growth cone. Note=Targeted to lipid droplets, cholesterol and galactosylceramide-enriched domains of the endoplasmic reticulum. Enriched at cell-cell communication regions, growth cone and postsynaptic structures. Localization is modulated by ligand- binding.
Subunit: Forms a ternary complex with ANK2 and ITPR3. The complex is disrupted by agonists. Interacts with KCNA4
Tissue Specificity: Expressed in ependymocytes and neurons throughout the CNS from the olfactory bulb to the spinal cord. Expressed by progenitor, mature and satellite oligodendrocytes and by Schwann cells (at protein level). Expressed in liver, intestine, kidney, brain, lung and heart. Expressed by retinal cells. {ECO:0000269 PubMed:10771347, ECO:0000269 PubMed:11687279, ECO:0000269 PubMed:12535781, ECO:0000269 PubMed:15064136, ECO:0000269 PubMed:9489711}.
GO function: opioid receptor activity (IDA)
GO process: lipid transport (IEA); nervous system development (IDA); opioid receptor signaling pathway (IDA); regulation of neuron apoptotic process (ISS)
GO component: cell junction (IEA); cell projection (IEA); endoplasmic reticulum (TAS); integral component of membrane (IEA); lipid particle (IEA); nuclear envelope (IEA); plasma membrane (IEA)
Domains: ERG2/sigma1 receptor-like; Sigma non-opioid intracellular receptor 1